MNXR170289: reaction in the MetaNetX namespace

Reaction: H(+) + 1-octadecanoyl-sn-glycero-3-phosphocholine + octanoate = 1-octadecanoyl-2-octanoyl-sn-glycero-3-phosphocholine + H2O
Mass and charge balanced.

The same reaction in each source database:
- Rhea 54468: 1-octadecanoyl-2-octanoyl-sn-glycero-3-phosphocholine + H2O = 1-octadecanoyl-sn-glycero-3-phosphocholine + octanoate + H(+)
